EC 2.3.1.141: galactosylacylglycerol O-acyltransferase

Reaction catalysed:
- a 2-acyl-3-O-(beta-D-galactosyl)-sn-glycerol + a fatty acyl-[ACP] = a 1,2-diacyl-3-O-(beta-D-galactosyl)-sn-glycerol + holo-[ACP]
Comments:
- Transfers long-chain acyl groups to the sn-1 position of the glycerol residues.
Class: Transferases (EC 2.-.-.-) > Acyltransferases (EC 2.3.-.-) > Transferring groups other than amino-acyl groups (EC 2.3.1.-)
Rhea reactions: a 2-acyl-3-O-(beta-D-galactosyl)-sn-glycerol + a fatty acyl-[ACP] = a 1,2-diacyl-3-O-(beta-D-galactosyl)-sn-glycerol + holo-[ACP] (RHEA:17057)
